PLEKHO2: innate immunity interactions
Curated in InnateDB. Organism: Homo sapiens.

APP interacts with PLEKHO2 (physical association). protein array, PMID 21832049